(E)-3-((((6-(2-carboxyethenyl)-5-((8-(4-methoxyphenyl)octyl)oxy)-2-pyridinyl)methyl)thio)methyl)benzoic acid
Mus musculus, Comparative Toxicogenomics Database, MeSH C083427

Effects on cell and tissue processes:
- (E)-3-((((6-(2-carboxyethenyl)-5-((8-(4-methoxyphenyl)octyl)oxy)-2-pyridinyl)methyl)thio)methyl)benzoic acid inhibits the reaction [Leukotriene B4 results in increased positive regulation of cytosolic calcium ion concentration], in Neutrophils (PMID 10477044)
- (E)-3-((((6-(2-carboxyethenyl)-5-((8-(4-methoxyphenyl)octyl)oxy)-2-pyridinyl)methyl)thio)methyl)benzoic acid inhibits the reaction [Leukotriene B4 results in increased positive regulation of neutrophil extravasation], in Skin (PMID 10477044)
